Complex: SCF(TIR1) ubiquitin ligase complex, variant CUL1-RBX1B-ASK7
Organism: Arabidopsis thaliana
Complex Portal accession: CPX-1541
Also called: CRL1 complex; Cullin-RING Ligase 1 complex; Cullin-RING ubiquitin Ligase 1 complex; Cullin-Really Interesting New Gene E3 Ligase 1; Cullin-RING E3 ubiquitin ligase 1; SCF-TIR1 ubiquitin-ligase complex
Assembly: Heterotetramer

SCF-TIR1 is a member of the SCF (Skp1-Cullin-F-box) E3 ubiquitin ligase family, which catalyse the last step of ubiquitination cascade, promoting transfer of ubiquitin from an E2 enzyme to form a covalent bond with a substrate lysine. It perceives auxin signal and degrades Aux/IAA transcription repressors.

Properties: CUL1 is elongated and functions as a scaffold in the complex. ASK7 binds to the N-terminal region of CUL1 and acts as an adapter recruiting the F-box protein TIR1 which binds to indole-3-acetic acid (IAA) and the substrate, Aux/IAA transcription repressors. RBX1B binds to the C-terminal cullin-homology domain of CUL1 and recruits E2 enzyme. The leucine-rich repeat domain of TIR1 contains an inositol hexakisphosphate co-factor and recognizes auxin and the Aux/IAA polypeptide substrate through a single surface pocket. Anchored to the base of the TIR1 pocket, auxin binds to a partially promiscuous site. Docked on top of auxin, the Aux/IAA substrate peptide occupies the rest of the TIR1 pocket and completely encloses the hormone-binding site. By filling in a hydrophobic cavity at the protein interface, auxin enhances the TIR1-substrate interactions by acting as a molecular glue.

Gene Ontology: response to auxin (GO:0009733); SCF ubiquitin ligase complex (GO:0019005); auxin-activated signaling pathway (GO:0009734)

Components:
myo-inositol hexakisphosphate (CHEBI:17401), 1 copy
zinc(2+) (CHEBI:29105), 3 copies
TIR1 (Protein TRANSPORT INHIBITOR RESPONSE 1, UniProt Q570C0), 1 copy
CUL1 (Cullin-1, UniProt Q94AH6), 1 copy
ASK7 (SKP1-like protein 7, UniProt Q9LSY0), 1 copy
RBX1B (RING-box protein 1b, UniProt Q9M2B0), 1 copy

Ligands: indole-3-acetic acid (IAA) (CHEBI:16411)
EC: 2.3.2.27
Evidence: biological system reconstruction evidence based on inference from background scientific knowledge used in manual assertion (ECO:0005547)
References: PMID 17410169, PMID 21554755